Fatty acid beta-oxidation in Escherichia coli O157:H7

Class: Lipid metabolism

Member: 3-ketoacyl-CoA thiolase, gene fadA (Z5366), UniProt Q8X8J4, EC 2.3.1.16
  an acyl-CoA + acetyl-CoA = a 3-oxoacyl-CoA + CoA [RHEA:21564]
  Location: Cytoplasm
  Evidence for the pathway: by sequence model
Member: Fatty acid oxidation complex subunit alpha, gene fadB (Z5367), UniProt Q8X8I2, EC 4.2.1.17, 5.1.2.3, 5.3.3.8, 1.1.1.35
  a (3S)-3-hydroxyacyl-CoA + NAD(+) = a 3-oxoacyl-CoA + NADH + H(+) [RHEA:22432]
  a (3S)-3-hydroxyacyl-CoA = a (2E)-enoyl-CoA + H2O [RHEA:16105]
  a 4-saturated-(3S)-3-hydroxyacyl-CoA = a (3E)-enoyl-CoA + H2O [RHEA:20724]
  (3S)-3-hydroxybutanoyl-CoA = (3R)-3-hydroxybutanoyl-CoA [RHEA:21760]
  a (3Z)-enoyl-CoA = a 4-saturated (2E)-enoyl-CoA [RHEA:45900]
  a (3E)-enoyl-CoA = a 4-saturated (2E)-enoyl-CoA [RHEA:45228]
  Function: Involved in the aerobic and anaerobic degradation of long-chain fatty acids via beta-oxidation cycle. Catalyzes the formation of 3-oxoacyl-CoA from enoyl-CoA via L-3-hydroxyacyl-CoA. It can also use D-3-hydroxyacyl-CoA and cis-3-enoyl-CoA as substrate.
  Evidence for the pathway: by sequence model
Member: Long-chain-fatty-acid--CoA ligase, gene fadD (Z2848), UniProt Q8XDR6, EC 6.2.1.3
  a long-chain fatty acid + ATP + CoA = a long-chain fatty acyl-CoA + AMP + diphosphate [RHEA:15421]
  Cofactors: Mg(2+)
  Location: Membrane; Peripheral membrane protein
  Evidence for the pathway: by similarity
Member: Acyl-coenzyme A dehydrogenase, gene fadE (Z0278), UniProt Q8X7R2, EC 1.3.8.7, 1.3.8.8
  a medium-chain 2,3-saturated fatty acyl-CoA + oxidized [electron-transfer flavoprotein] + H(+) = a medium-chain (2E)-enoyl-CoA + reduced [electron-transfer flavoprotein] [RHEA:14477]
  a long-chain 2,3-saturated fatty acyl-CoA + oxidized [electron-transfer flavoprotein] + H(+) = a long-chain (2E)-enoyl-CoA + reduced [electron-transfer flavoprotein] [RHEA:17721]
  Cofactors: FAD
  Function: Catalyzes the dehydrogenation of acyl-coenzymes A (acyl-CoAs) to 2-enoyl-CoAs, the first step of the beta-oxidation cycle of fatty acid degradation. Is required for the utilization of medium- and long-chain fatty acids as sole carbon sources for growth.
  Evidence for the pathway: by similarity
Member: 3-ketoacyl-CoA thiolase, gene fadI (Z3605), UniProt Q8XCN9, EC 2.3.1.16
  an acyl-CoA + acetyl-CoA = a 3-oxoacyl-CoA + CoA [RHEA:21564]
  Location: Cytoplasm
  Evidence for the pathway: by sequence model
Member: Fatty acid oxidation complex subunit alpha, gene fadJ (Z3604), UniProt Q8XCP2, EC 4.2.1.17, 5.1.2.3, 1.1.1.35
  a (3S)-3-hydroxyacyl-CoA = a (2E)-enoyl-CoA + H2O [RHEA:16105]
  a 4-saturated-(3S)-3-hydroxyacyl-CoA = a (3E)-enoyl-CoA + H2O [RHEA:20724]
  a (3S)-3-hydroxyacyl-CoA + NAD(+) = a 3-oxoacyl-CoA + NADH + H(+) [RHEA:22432]
  (3S)-3-hydroxybutanoyl-CoA = (3R)-3-hydroxybutanoyl-CoA [RHEA:21760]
  Location: Cytoplasm
  Function: Catalyzes the formation of a hydroxyacyl-CoA by addition of water on enoyl-CoA. Also exhibits 3-hydroxyacyl-CoA epimerase and 3-hydroxyacyl-CoA dehydrogenase activities.
  Evidence for the pathway: by sequence model
